Pathway figure: Genes directly related to dopamine functioning
Paper: Dissociable contribution of prefrontal and striatal dopaminergic genes to learning in economic games. Eric Set, et al. Proc Natl Acad Sci U S A. 2014 Jul 1;111(26):9615-9620. PMC4084431, F1
Candidate Homo sapiens genes, from OCR of the figure and alias matching: COMT, MAOB, MAOA, DRD1, DRD5, DDC, DRD2, TH, DRD3, DRD4

Caption: (A) Starting with the Kyoto Encyclopedia of Genes and Genomes dopamine pathway, we selected a set of genes directly related to dopamine functioning (). For each gene, we took all available SNPs in the GWA dataset and conducted PCA to account for correlation due to LD. On the phenotype side, we used a laboratory-based economic game (patent race). These were then combined in our computational model, where parameters were estimated using maximum likelihood. Hypothesis testing was done using two different methods: (i) permutation P values under the null hypothesis of no association and (ii) empirical P values by comparing to randomly matched genes in the GWA dataset. (B) Dopamine pathway genes are represented in a stylized version of the dopamine synapse and include dopamine genes directly involved in synthesis (green), uptake (blue), and metabolism (pink) and receptors (violet). Certain details, such as presynaptic autoreceptors, have been omitted for clarity. (C) In the patent race, subjects were presented with (i) the game with information regarding their endowment, the endowment of the opponent, and the potential prize. (ii) Subjects inputted the decision (self-paced) by pressing a button mapped to the desired investment amount from the initial endowment. (iii) After a brief delay, the opponent’s choice was revealed. If the subject’s investment was strictly more than those of the opponent, the subject won the prize; otherwise, the subject lost the prize. In either case, the subject kept the portion of the endowment not invested.
